Curated chemical-gene interactions, Comparative Toxicogenomics Database
Organism: Homo sapiens

The compound binds to protein:
- ESR1 (PMID 12598185)
- ESR2 (PMID 19913605)

The compound results in increased activity of protein:
- NR1I3 (PMID 28927721)
- RXRB (PMID 18207673)

Compound: 2-tert-butylphenol (MeSH C035406)
